Pathway: dopamine biosynthesis
Organism: Schistosoma mansoni (Blood fluke)

Class: Catecholamine biosynthesis

Sub-pathway: dopamine from L-tyrosine
Step 1 of 2: Tyrosine 3-monooxygenase, gene TH, UniProt O17446, EC 1.14.16.2
  (6R)-L-erythro-5,6,7,8-tetrahydrobiopterin + L-tyrosine + O2 = (4aS,6R)-4a-hydroxy-L-erythro-5,6,7,8-tetrahydrobiopterin + L-dopa [RHEA:18201]
  Cofactors: Fe(2+)
  Location: Cytoplasm, perinuclear region
